Curated chemical-gene interactions, Comparative Toxicogenomics Database
Organism: organism not stated

Interactions in context:
- ABCA1 protein results in increased export of the compound (PMID 16415093)
- APOA1 protein results in increased secretion of the compound (PMID 19201410)

Compound: Lipids (MeSH D008055)
